3',4',5-Trihydroxy-3,6,7-trimethoxyflavone (cpd02771) in ModelSEED biochemistry

formula C18H16O8, charge 0, mass 360.0; SMILES COc1cc2oc(-c3ccc(O)c(O)c3)c(OC)c(=O)c2c(O)c1OC; InChIKey BYWLLSQTJBXAPV-UHFFFAOYSA-N

Synonyms: 2-(3,4-dihydroxyphenyl)-5-hydroxy-3,6,7-trimethoxy-4H-chromen-4-one; 3,6,7-trimethylquercetagetin; 5,3',4'-trihydroxy 3,6,7-trimethylquercetagetin; Chrysosplenol D; quercetagetin 3,6,7-trimethyl ether

KEGG C04552; MetaCyc 345-TRIHYDROXY-367-TRIMETHOXYFLAVO; ChEBI 18016

Formed in:
- S-Adenosyl-L-methionine + 3',4',5,6-Tetrahydroxy-3,7-dimethoxyflavone <=> S-Adenosyl-homocysteine + 3',4',5-Trihydroxy-3,6,7-trimethoxyflavone (rxn03105, EC 2.1.1.84)
Consumed in:
- S-Adenosyl-L-methionine + 3',4',5-Trihydroxy-3,6,7-trimethoxyflavone <=> S-Adenosyl-homocysteine + 2 H+ + 3,6,7,4'-tetramethylquercetagetin (rxn45475)